Organism: Bradyrhizobium diazoefficiens (strain JCM 10833 / BCRC 13528 / IAM 13628 / NBRC 14792 / USDA 110)

Sub-pathway: S-adenosyl-L-methionine from L-methionine
Step 1 of 1: S-adenosylmethionine synthase, gene metK (bll5945), UniProt Q89HP5, EC 2.5.1.6
  L-methionine + ATP + H2O = S-adenosyl-L-methionine + phosphate + diphosphate [RHEA:21080]
  Cofactors: Mg(2+), K(+)
  Location: Cytoplasm
  Function: Catalyzes the formation of S-adenosylmethionine (AdoMet) from methionine and ATP. The overall synthetic reaction is composed of two sequential steps, AdoMet formation and the subsequent tripolyphosphate hydrolysis which occurs prior to release of AdoMet from the enzyme.
  Evidence for the pathway: by sequence model

Pathway: S-adenosyl-L-methionine biosynthesis (amino-acid biosynthesis) in Bradyrhizobium diazoefficiens (strain JCM 10833 / BCRC 13528 / IAM 13628 / NBRC 14792 / USDA 110).
